microRNA: hsa-miR-193b-3p
Species: Homo sapiens
Database: DIANA-TarBase

Experimentally supported targets (208):
ABHD17C, ABI2, ABT1, AFF4, AGO1, ALG2, ANKRD12, AP2M1, ARF6, ARHGEF12, ARSD, ATG7, ATIC, BAG2, BAG6, BCL9L, BDP1, BRWD3, CAPNS1, CBLL1, CCDC28A, CCND1, CCNT2, CDC50B, CDCA4,
CDCA7L, CDK5RAP1, CDKN1A, CDS2, CDYL2, CLPX, CNOT11, CTDSPL2, DCTN5, DDB1, DDX5, DICER1, DIDO1, DLG1, DLST, DNAJC10, DNAJC13, DNAJC9, DR1, DRAM1, DUSP16, DYNC1H1, DYNLL2, EIF4G2, ERBIN,
EXOC6B, FAM135A, FAM193A, FAM50A, FAU, FBXO30, FMO5, FNDC3A, FNIP1, FST, GAS1, GFPT1, GLRA1, GNPTAB, GOLGA3, GOLGB1, GRB7, GREM1, GTF3C5, HECTD1, HEMK1, HIF1A, HSP90B1, HSPA8, HUWE1,
IFT172, INO80D, INPPL1, IRF2BP2, IWS1, KANK2, KCNG1, KCNJ6, KCTD5, KIF1B, KIF3A, LAMTOR1, LCOR, LIPA, LMNB2, LRRC59, LYRM2, MARF1, MARK2, MAZ, MCL1, MRPS16, MUL1, MXRA7, MYO1D,
NATD1, NDST1, NDUFS6, NEK9, NFE2L1, NHLRC2, NRIP1, NT5C3B, NUCLEOLIN, NUP214, NUP50, NUP58, PBX1, PCBP1, PDE4B, PEG10, PGAM1, PHF3, PI4KA, PIAS2, PIGA, PIH1D1, PIK3C2A, PITPNA, PITPNB,
PLAG1, PLEKHA3, PLXNC1, POLR2C, POPDC2, PPIF, PPP1R15B, PPP2R5C, PRICKLE4, PRKD3, PRRC2A, PTAR1, PTBP2, PTEN, RABGAP1, RAC2, RACK1, RAPGEF2, RBBP8, REV3L, RGMB, RICTOR, RPL27A, RPL9, RPS6,
SATB2, SDC1, SEC23B, SEC24B, SEMA4C, SENP5, SETD1A, SF3B2, SFT2D2, SH3GL1, SLC35D2, SMAP1, SNRK, SNX17, SNX9, SPOPL, SPPL3, SRCAP, SSH2, SSR1, TCF7L2, TCTN3, TEAD2, TGOLN2, TIA1,
TIPARP, TLN1, TMEM43, TMF1, TMTC1, TNFRSF1B, TP53BP2, TPP1, TRAK2, TRIP12, TSN, TUBB3, TWF1, TXNL4A, UBE3A, ULK2, USP24, UTP6, VKORC1L1, VPS13C, VPS16, WDR82, XPR1, YIPF5, ZBTB5,
ZC3H6, ZEB2, ZFP36, ZFP36L1, ZNF292, ZNF33A, ZNF850, ZNFX1
